Pathway figure: Perspective: Tyrosine Phosphatases As Novel Targets For Antiplatelet Therapy
Paper: Perspective: Tyrosine Phosphatases As Novel Targets For Antiplatelet Therapy. Lutz Tautz, et al. Bioorg Med Chem. ;23(12):2786-2797. PMC4451376, F4
Possible Mus musculus genes, matched automatically to the figure's text: Sh2, Mp, Syk

Caption: (A/B) SHP1 and SHP2 have been implicated in regulating proximal signaling events downstream of the immunoreceptor tyrosine-based activation motif (ITAM)-containing collagen receptor complex GPVI-FcRγ, and the hemi-ITAM-containing podoplanin receptor CLEC-2. (C) SHP2 has also been implicated as a negative regulator of the integrin αIIbβ3 in mice. It should be noted that the ITAM-containing low affinity immunoglobulin receptor FcγRIIA acts as a docking site for Syk downsream of αIIbβ3 in human platelets, but not in mouse platelets, which do not express FcγRIIA. (D) The best-characterized function of SHP2 in the megakaryocyte lineage is its positive regulatory role of the Ras-ERK1/2 pathway, downstream of the thrombopoietin (Tpo) receptor MPL. However, the exact mechanism remains ambiguous. Functions illustrated in this figure are mainly based on findings from SHP1 and SHP2 conditional knockout mice and need to be validated in mouse and human platelets through the use of SHP1- and SHP2-specific inhibitors.
